Organism: Homo sapiens
Cofactors: 4Fe-4S
EC: 4.2.1.3

## Reactions catalysed
Citric acid <=> cis-Aconitic acid + Water
cis-Aconitic acid + Water <=> Isocitric acid

## Function
Catalyzes the isomerization of citrate to isocitrate via cis-aconitate (By similarity).

Enzyme or complex: Aconitate hydratase, mitochondrial (ACO2, UniProt Q99798)